ADCY8: pathway-derived functional interactions
Reactome functional interaction network. Organism: Homo sapiens.

ADCY8 acts on [catalysis] PRKACA, PRKACB, PRKACG, PRKAR1A, PRKAR1B, PRKAR2A, PRKAR2B.
ADCY8 acts on and is acted on by [activation, catalysis, same complex, shared input] GNAL.
ADCY8 inhibits (-) and is acted on by [activation, catalysis, inhibition, same complex, shared input] GNAS.
ADCY8 is acted on by [activation, same complex, same reaction, shared input] GNAZ.
ADCY8 is acted on by [activation] EDN1, EDNRA, PRKCE.
ADCY8 is functionally linked, without direction, to [activation, inhibition, same complex, same reaction, shared input] GNAI1, GNAI2, GNAI3.
ADCY8 is functionally linked, without direction, to [activation, inhibition] GNAO1.
ADCY8 is functionally linked, without direction, to [same complex, same reaction, shared input] GNAT3.
ADCY8 is functionally linked, without direction, to [same complex, same reaction] CALM3.
ADCY8 is functionally linked, without direction, to [same reaction] ADCY1, ADCY2, ADCY3, ADCY4, ADCY5, ADCY6, ADCY7, ADCY9.